Glycogen catabolic process 3 (Mouse)
GO-CAM causal activity model. Organism: Mus musculus.
Sourced from: gomodel:R-HSA-70221
Gene products: Agl, Pgm1, Pgm2, Phkg1, Pygm

Activities in causal order:
1. phosphorylase kinase activity, enabled by Phkg1
   occurs in: cytosol
   part of: glycogen catabolic process
   directly positively regulates (+) step 2 (Pygm glycogen phosphorylase activity) [PMID 12825073]
2. glycogen phosphorylase activity, enabled by Pygm [PMID 22730558]
   occurs in: cytosol
   part of: glycogen catabolic process [PMID 31511858]
   provides input for step 3 (Agl 4-alpha-glucanotransferase activity); step 7 (Pgm1 phosphoglucomutase activity); step 6 (Pgm2 phosphoglucomutase activity)
3. 4-alpha-glucanotransferase activity, enabled by Agl [PMID 24613482]
   occurs in: cytosol [PMID 24613482]
   part of: glycogen catabolic process [PMID 24613482]
   provides input for step 4 (Agl amylo-alpha-1,6-glucosidase activity)
4. amylo-alpha-1,6-glucosidase activity, enabled by Agl [PMID 24613482]
   occurs in: cytosol [PMID 24613482]
   part of: glycogen catabolic process [PMID 24613482]
   provides input for step 5 (Pygm glycogen phosphorylase activity)
5. glycogen phosphorylase activity, enabled by Pygm [PMID 22730558]
   occurs in: cytosol
   part of: glycogen catabolic process [PMID 31511858]
   provides input for step 7 (Pgm1 phosphoglucomutase activity); step 6 (Pgm2 phosphoglucomutase activity)
6. phosphoglucomutase activity, enabled by Pgm2 [PMID 4646763]
   occurs in: cytosol
   output: alpha-D-glucose 6-phosphate(2-) [PMID 4646763]
   part of: glycogen catabolic process [PMID 927504]
7. phosphoglucomutase activity, enabled by Pgm1 [PMID 4646763]
   occurs in: cytosol
   output: alpha-D-glucose 6-phosphate(2-) [PMID 4646763]
   part of: glycogen catabolic process [PMID 28882528]